1',3'-bis-[1-acyl-sn-glycero-3-phospho]-glycerol + (9Z)-octadecenoyl-CoA = 1'-[1-acyl-2-(9Z)-octadecenoyl-sn-glycero-3-phospho],3'-[1-acyl,2-hydroxy-sn-glycero-3-phospho]-glycerol + CoA
Rhea reaction RHEA:37615

Participants:
- 1',3'-bis-[1-acyl-sn-glycero-3-phospho]-glycerol [2,2'-dilysocardiolipin(2−)]: CHEBI:75137; formula C11H18O15P2R2, charge -2; SMILES *C(=O)OC[C@@H](O)COP(=O)([O-])OCC(O)COP(=O)([O-])OC[C@H](O)COC(*)=O
- (9Z)-octadecenoyl-CoA [oleoyl-CoA(4−)]: CHEBI:57387; formula C39H64N7O17P3S, charge -4; SMILES CCCCCCCC/C=C\CCCCCCCC(=O)SCCNC(=O)CCNC(=O)[C@H](O)C(C)(C)COP(=O)([O-])OP(=O)([O-])OC[C@H]1O[C@@H](n2cnc3c(N)ncnc32)[C@H](O)[C@@H]1OP(=O)([O-])[O-]
- 1'-[1-acyl-2-(9Z)-octadecenoyl-sn-glycero-3-phospho],3'-[1-acyl,2-hydroxy-sn-glycero-3-phospho]-glycerol [2-oleoyl-2'-monolysocardiolipin(2−)]: CHEBI:75139; formula C29H50O16P2R2, charge -2; SMILES *C(=O)OC[C@@H](O)COP(=O)([O-])OCC(O)COP(=O)([O-])OC[C@@H](COC(*)=O)OC(=O)CCCCCCC/C=C\CCCCCCCC
- CoA [coenzyme A(4−)]: CHEBI:57287; formula C21H32N7O16P3S, charge -4; SMILES CC(C)(COP(=O)([O-])OP(=O)([O-])OC[C@H]1O[C@@H](n2cnc3c(N)ncnc32)[C@H](O)[C@@H]1OP(=O)([O-])[O-])[C@@H](O)C(=O)NCCC(=O)NCCS
Reaction SMILES (left to right): *C(=O)OC[C@@H](O)COP(=O)([O-])OCC(O)COP(=O)([O-])OC[C@H](O)COC(*)=O.CCCCCCCC/C=C\CCCCCCCC(=O)SCCNC(=O)CCNC(=O)[C@H](O)C(C)(C)COP(=O)([O-])OP(=O)([O-])OC[C@H]1O[C@@H](N2C=NC3=C2N=CN=C3N)[C@H](O)[C@@H]1OP(=O)([O-])[O-]>>*C(=O)OC[C@@H](O)COP(=O)([O-])OCC(O)COP(=O)([O-])OC[C@@H](COC(*)=O)OC(=O)CCCCCCC/C=C\CCCCCCCC.CC(C)(COP(=O)([O-])OP(=O)([O-])OC[C@H]1O[C@@H](N2C=NC3=C2N=CN=C3N)[C@H](O)[C@@H]1OP(=O)([O-])[O-])[C@@H](O)C(=O)NCCC(=O)NCCS
Status: approved, chemically balanced.
Specific form of: 1',3'-bis-[1-acyl-sn-glycero-3-phospho]-glycerol + an acyl-CoA = 1'-[1,2-diacyl-sn-glycero-3-phospho],3'-[1-acyl-sn-glycero-3-phospho]-glycerol + CoA (RHEA:39431)

Enzymes curated in Swiss-Prot (4 proteins, 4 organisms):
- Mus musculus (Mouse): Lclat1, Lysocardiolipin acyltransferase 1 (Q3UN02; physiological direction left-to-right; experimental; PMID:15152008)
- Danio rerio (Zebrafish) (Brachydanio rerio): lclat1, Lysocardiolipin acyltransferase 1 (Q6NYV8; physiological direction left-to-right; by similarity)
- Gallus gallus (Chicken): LCLAT1, Lysocardiolipin acyltransferase 1 (Q5F3X0; physiological direction left-to-right; by similarity)
- Homo sapiens (Human): LCLAT1, Lysocardiolipin acyltransferase 1 (Q6UWP7; physiological direction left-to-right; by similarity)

Literature: PMID:19075029, PMID:15152008
